Organism: Streptococcus pneumoniae (strain ATCC 700669 / Spain 23F-1)

Member: D-alanine--D-alanyl carrier protein ligase, gene dltA (SPN23F22090), UniProt B8ZQ14, EC 6.2.1.54
  holo-[D-alanyl-carrier protein] + D-alanine + ATP = D-alanyl-[D-alanyl-carrier protein] + AMP + diphosphate [RHEA:55132]
  Location: Cytoplasm
  Function: Catalyzes the first step in the D-alanylation of lipoteichoic acid (LTA), the activation of D-alanine and its transfer onto the D-alanyl carrier protein (Dcp) DltC. In an ATP-dependent two-step reaction, forms a high energy D-alanyl-AMP intermediate, followed by transfer of the D-alanyl residue as a thiol ester to the phosphopantheinyl prosthetic group of the Dcp. D-alanylation of LTA plays an important role in modulating the properties of the cell wall in Gram-positive bacteria, influencing the net charge of the cell wall.
  Evidence for the pathway: by sequence model
Member: D-alanyl carrier protein, gene dltC (SPN23F22070), UniProt B8ZQ12
  Location: Cytoplasm
  Function: Carrier protein involved in the D-alanylation of lipoteichoic acid (LTA). The loading of thioester-linked D-alanine onto DltC is catalyzed by D-alanine--D-alanyl carrier protein ligase DltA. The DltC-carried D-alanyl group is further transferred to cell membrane phosphatidylglycerol (PG) by forming an ester bond, probably catalyzed by DltD. D-alanylation of LTA plays an important role in modulating the properties of the cell wall in Gram-positive bacteria, influencing the net charge of the cell wall.
  Evidence for the pathway: by sequence model

Pathway: lipoteichoic acid biosynthesis (cell wall biogenesis) in Streptococcus pneumoniae (strain ATCC 700669 / Spain 23F-1).
